Menaquinone biosynthesis in Staphylococcus aureus (strain USA300 / TCH1516)

Class: Quinol/quinone metabolism

Member: 2-succinyl-5-enolpyruvyl-6-hydroxy-3-cyclohexene-1-carboxylate synthase, gene menD (USA300HOU_0991), UniProt A8Z0D7, EC 2.2.1.9
  isochorismate + 2-oxoglutarate + H(+) = 5-enolpyruvoyl-6-hydroxy-2-succinyl-cyclohex-3-ene-1-carboxylate + CO2 [RHEA:25593]
  Cofactors: Mg(2+), Mn(2+), thiamine diphosphate
  Evidence for the pathway: by sequence model
Member: 2-succinylbenzoate--CoA ligase, gene menE (USA300HOU_1784), UniProt A8Z4L9, EC 6.2.1.26
  2-succinylbenzoate + ATP + CoA = 2-succinylbenzoyl-CoA + AMP + diphosphate [RHEA:17009]
  Evidence for the pathway: by sequence model

Sub-pathway: menaquinol from 1,4-dihydroxy-2-naphthoate
Step 2 of 2: Demethylmenaquinone methyltransferase, gene menG (USA300HOU_1408), UniProt A8Z450, EC 2.1.1.163
  a 2-demethylmenaquinol + S-adenosyl-L-methionine = a menaquinol + S-adenosyl-L-homocysteine + H(+) [RHEA:42640]
  Function: Methyltransferase required for the conversion of demethylmenaquinol (DMKH2) to menaquinol (MKH2).
  Evidence for the pathway: by sequence model
